Reaction: H(+) (MNXM1) + diethylamine N-oxide (MNXM97504) = acetaldehyde (MNXM75) + ethylamine (MNXM924)
Mass and charge balanced.
Compounds:
- H(+) (MNXM1; mnx:PROTON), H, charge 1, SMILES [H+]
- diethylamine N-oxide (MNXM97504; metacycM:CPD-14565), C4H11NO, charge 0, SMILES CCN(O)CC
- acetaldehyde (MNXM75; chebi:15343), C2H4O, charge 0, SMILES CC=O
- ethylamine (MNXM924; chebi:566789), C2H8N, charge 1, SMILES CC[NH3+]

The same reaction in each source database:
- MetaCyc: diethylamine N-oxide + H+ => ethylamine + acetaldehyde
- ModelSEED: H+ + diethylamine N-oxide = Acetaldehyde + Ethylamine

Names: diethylamine-N-oxide acetaldehyde-lyase
EC numbers: 4.1.2
Source identifiers: MetaCyc RXN-13594, ModelSEED rxn41100
MetaNetX MNXR118190
